Organism: Homo sapiens

Regulation collected from pathway and interaction resources:
1. GNAI1 (Guanine nucleotide-binding protein G(i) subunit alpha-1) activates [this gene product] [SIGNOR; PMID 20607800]
2. GNAI2 (Guanine nucleotide-binding protein G(i) subunit alpha-2) activates [this gene product] [SIGNOR; PMID 20607800]
3. GNAI3 (Guanine nucleotide-binding protein G(i) subunit alpha-3) activates [this gene product] [SIGNOR; PMID 20607800]
4. AR (Androgen receptor) regulates transcription of [this gene product] [HTRIdb; PMID 20610535]
5. FOXP3 (Forkhead box protein P3) regulates transcription of [this gene product] [HTRIdb; PMID 20554955]
6. TP73 (Tumor protein p73) regulates transcription of [this gene product] [HTRIdb; PMID 21245298]
7. Binding partners, no direction known: MED4 [HPRD, HuRI, IntAct, SPIKE; PMID 16189514, 25416956, 32296183]; PRR13 [HuRI, IntAct; PMID 25416956, 32296183]; SDCBP [HuRI, IntAct; PMID 25416956, 32296183]

Intercellular roles and location: intracellular

Target: TNFAIP8
Identifier: O95379
Protein name: Tumor necrosis factor alpha-induced protein 8